Relations of Homo sapiens SSTR5 in Comparative Toxicogenomics Database, through Pathway Commons
This database curates links between chemicals and genes. Its gene-to-gene pairs are inferred by rule, often only because both genes are linked to the same chemical, so the cited papers may not show a direct effect.

SSTR5 controls expression of CDKN1B.
SSTR5 has its expression controlled by DDIT4-AS1 [PMID 33656867].
SSTR5 is affected by 17beta-estradiol [PMID 31614463]; 5-aza-2'-deoxycytidine [PMID 18575731]; N(alpha)-methyl-L-tryptophan [PMID 31054353]; Resveratrol [PMID 23557933]; benzo[a]pyrene [PMID 27901495, 30157460]; cisplatin [PMID 27392435]; cyclosporin A [PMID 27989131]; dicrotophos [PMID 28302478]; paracetamol [PMID 29067470]; pasireotide; poly(ethylene glycol) [PMID 24888373]; silicon dioxide [PMID 25895662]; sodium arsenite [PMID 28589171]; somatostatin [PMID 18575731]; trichostatin A [PMID 18575731]; tris(2-butoxyethyl) phosphate [PMID 29024780]; urethane [PMID 28818685]; valproic acid [PMID 29154799].